T-box(Gly) - Chloroflexia
Chloroflexia, RegPrecise 3

Biological process: Amino acid metabolism
Effector: Gly-tRNA
Regulator family: RF00230
Regulator type: RNA regulatory element
Genomes: Herpetosiphon aurantiacus ATCC 23779 (1 genes); Chloroflexus aggregans DSM 9485 (1 genes); Roseiflexus sp. RS-1 (1 genes); Roseiflexus castenholzii DSM 13941 (1 genes); Chloroflexus sp. Y-400-fl (1 genes)

Regulated gene orthologs, most conserved first:
- glyS (Glycyl-tRNA synthetase (EC 6.1.1.14)): 5 of 5 genomes (Haur_4697, Cagg_1451, RoseRS_0862, Rcas_0046, Chy400_2682)
